Pathway: isopentenyl diphosphate biosynthesis via DXP pathway
Organism: Syntrophotalea carbinolica (strain DSM 2380 / NBRC 103641 / GraBd1) (Pelobacter carbinolicus)

Class: Isoprenoid biosynthesis

Sub-pathway: isopentenyl diphosphate from 1-deoxy-D-xylulose 5-phosphate
Step 2 of 6: 2-C-methyl-D-erythritol 4-phosphate cytidylyltransferase, gene ispD (Pcar_0103), UniProt Q3A8C6, EC 2.7.7.60
  2-C-methyl-D-erythritol 4-phosphate + CTP + H(+) = 4-CDP-2-C-methyl-D-erythritol + diphosphate [RHEA:13429]
  Function: Catalyzes the formation of 4-diphosphocytidyl-2-C-methyl-D-erythritol from CTP and 2-C-methyl-D-erythritol 4-phosphate (MEP).
  Evidence for the pathway: by sequence model
Step 3 of 6: 4-diphosphocytidyl-2-C-methyl-D-erythritol kinase, gene ispE (Pcar_2005), UniProt Q3A311, EC 2.7.1.148
  4-CDP-2-C-methyl-D-erythritol + ATP = 4-CDP-2-C-methyl-D-erythritol 2-phosphate + ADP + H(+) [RHEA:18437]
  Evidence for the pathway: by sequence model
Step 4 of 6: 2-C-methyl-D-erythritol 2,4-cyclodiphosphate synthase, gene ispF (Pcar_0102), UniProt Q3A8C7, EC 4.6.1.12
  4-CDP-2-C-methyl-D-erythritol 2-phosphate = 2-C-methyl-D-erythritol 2,4-cyclic diphosphate + CMP [RHEA:23864]
  Cofactors: a divalent metal cation
  Function: Involved in the biosynthesis of isopentenyl diphosphate (IPP) and dimethylallyl diphosphate (DMAPP), two major building blocks of isoprenoid compounds. Catalyzes the conversion of 4-diphosphocytidyl-2-C-methyl-D-erythritol 2-phosphate (CDP-ME2P) to 2-C-methyl-D-erythritol 2,4-cyclodiphosphate (ME-CPP) with a corresponding release of cytidine 5-monophosphate (CMP).
  Evidence for the pathway: by sequence model
Step 6 of 6: 4-hydroxy-3-methylbut-2-enyl diphosphate reductase, gene ispH (Pcar_1883), UniProt Q3A3D3, EC 1.17.7.4
  isopentenyl diphosphate + 2 oxidized [2Fe-2S]-[ferredoxin] + H2O = (2E)-4-hydroxy-3-methylbut-2-enyl diphosphate + 2 reduced [2Fe-2S]-[ferredoxin] + 2 H(+) [RHEA:24488]
  dimethylallyl diphosphate + 2 oxidized [2Fe-2S]-[ferredoxin] + H2O = (2E)-4-hydroxy-3-methylbut-2-enyl diphosphate + 2 reduced [2Fe-2S]-[ferredoxin] + 2 H(+) [RHEA:24825]
  Cofactors: [4Fe-4S] cluster
  Function: Catalyzes the conversion of 1-hydroxy-2-methyl-2-(E)-butenyl 4-diphosphate (HMBPP) into a mixture of isopentenyl diphosphate (IPP) and dimethylallyl diphosphate (DMAPP). Acts in the terminal step of the DOXP/MEP pathway for isoprenoid precursor biosynthesis.
  Evidence for the pathway: by sequence model
